MNXR116130: acyl-lipid omega-6 desaturase (cytochrome b5)

Reaction: 1-acyl-2-(9Z,12Z)-octadecadienoyl-sn-glycero-3-phosphocholine + 2 an oxidized b-type cytochrome + 2 H2O = 2 a reduced b-type cytochrome + a 1-acyl-2-(9Z)-octadecenoyl-sn-glycero-3-phosphocholine + O2
Not balanced or not checked.
EC numbers: 1.14.19.22 (acyl-lipid omega-6 desaturase (cytochrome b5))

The same reaction in each source database:
- MetaCyc PHOSPHATIDYLCHOLINE-DESATURASE-RXN: a 1-acyl-2-oleoyl-sn-glycero-3-phosphocholine + 2 a ferrocytochrome b5 + dioxygen + 2 H+ => a 1-acyl-2-linoleoyl-sn-glycero-3-phosphocholine + 2 a ferricytochrome b5 + 2 H2O
